E3 ubiquitin ligase: TRIM21 (tripartite motif containing 21)
Species: Bos taurus
Database: UbiBrowser, known E3 ligase substrates
Description: E3 family: RING

Substrates (2):
- IKBKB (inhibitor of nuclear factor kappa B kinase subunit beta): PMID 22199232
- USP4 (ubiquitin specific peptidase 4): PMID 22199232
